IRF7 (Homo sapiens): relations recorded in Comparative Toxicogenomics Database
Pathway Commons computed the links between genes from records about chemicals. Many just mean that two genes share a chemical or a treatment in the cited papers.

IRF7 changes the state of IFNB1 [PMID 31154625].
IRF7 controls expression of IFIH1 [PMID 31154625]; IFIT1 [PMID 31154625]; IFNB1 [PMID 14729983, 31154625]; IRF9 [PMID 31154625]; ISG15 [PMID 31154625]; OAS1 [PMID 31154625]; RIGI [PMID 31154625]; STAT1 [PMID 31154625]; STAT2 [PMID 31154625].
IRF7 has its expression controlled by FYN [PMID 19994902]; IFNA1 [PMID 20370541]; IFNA13 [PMID 20370541]; IFNA2; NOG [PMID 27188386]; STAT1 [PMID 19994902]; TGFB1 [PMID 30165855]; TNF [PMID 19117987].
IRF7 is affected by 17beta-estradiol [PMID 15289156, 19484750, 19619570, 30077407, 30165855, 35192832]; 2,3,7,8-tetrachlorodibenzodioxine [PMID 16704738, 19619570, 19770486, 23238561, 23798565, 24058054 and 3 more]; 2,4-dichlorophenol [PMID 34523531]; 5-aza-2'-deoxycytidine [PMID 17785578, 19117987, 27923600]; 6alpha-methylprednisolone [PMID 19192274]; Aroclor 1254 [PMID 16934159]; Arsenic [PMID 27838757]; Arsenic Trioxide [PMID 32642412]; Delta(9)-tetrahydrocannabinol [PMID 30807757]; JWH-133 [PMID 30807757]; Lactic Acid [PMID 30851411]; Licochalcone B [PMID 33647349]; N(alpha)-methyl-L-tryptophan [PMID 31054353]; Nicotine [PMID 31154625]; PP2 [PMID 19994902]; S-(1,2-dichlorovinyl)-L-cysteine [PMID 35811015]; aflatoxin B1 [PMID 20106945]; all-trans-retinoic acid [PMID 15498508, 15894607, 33167477]; alpha phellandrene [PMID 25075043]; azathioprine [PMID 19192274]; benzene [PMID 33064461]; benzo[a]pyrene [PMID 20064835, 27901495]; benzo[a]pyrene diol epoxide I [PMID 19150397]; calcitriol [PMID 21592394]; chromium(6+) [PMID 19994902].
IRF7 is affected by diclofenac [PMID 19192274]; dorsomorphin [PMID 27188386]; doxorubicin [PMID 29803840]; ethyl methanesulfonate [PMID 23649840]; fenofibrate [PMID 25572481]; formaldehyde [PMID 23649840]; genistein [PMID 15289156, 18847459]; geraniol [PMID 27683099]; hydralazine [PMID 17183730]; isoflavones [PMID 16365062]; lipopolysaccharide [PMID 24056979, 25890327, 26582142, 27339419, 33285210, 35811015]; metformin [PMID 29309887]; methyl methanesulfonate [PMID 23649840]; methylarsonous acid [PMID 22108045]; nickel atom [PMID 25583101]; nickel dichloride [PMID 21466819]; paclitaxel [PMID 29309887]; paracetamol [PMID 21420995, 29067470, 33387578]; perfluorononanoic acid [PMID 32588087]; pinostrobin [PMID 37777166]; poly(I:C) [PMID 22240577, 28726298, 31154625]; prednisolone [PMID 19192274]; ruxolitinib [PMID 22941906]; sodium aurothiomalate [PMID 19192274]; succimer [PMID 26378955].
IRF7 is affected by sulforaphane [PMID 31838189]; sunitinib [PMID 31533062]; tamibarotene [PMID 15498508]; testosterone [PMID 21592394]; thapsigargin [PMID 22378314]; theophylline [PMID 16083514]; tofacitinib [PMID 22941906, 25487280]; troglitazone [PMID 25572481]; tunicamycin [PMID 22378314]; valproic acid [PMID 17183730, 23179753, 25979313, 26272509, 27188386, 29154799]; zidovudine [PMID 20370541].